Proposed signaling pathway leading to sporulation
Peptide signaling during terminal differentiation of Dictyostelium. Christophe Anjard, et al. Proc Natl Acad Sci U S A. 2005 May 24;102(21):7607-7611. PMC1140433, F6

Proposed signaling pathway leading to sporulation. AcbA is released from prespore cells and proteolytically cleaved by TagC on prestalk cells to generate the SDF-2 peptide. SDF-2 binds to the histidine kinase receptor DhkA present on the surface of both prespore and prestalk cells and inhibits phosphorelay via RdeA to the cAMP phosphodiesterase RegA. The activity of RegA is reduced when its response regulator region is not phosphorylated, leading to an increased accumulation of cAMP generated by the late adenylyl cyclase ACR. Encapsulation is triggered by the resulting increase in PKA activity (, ). A similar pathway in prestalk cells results in extracellular TagC activity (, ).

Text mining of the figure suggests these Homo sapiens genes: PRKACB, PRKAR2A, ACR, PRKAR1B, SDF2, PRKACG, PRKACA, PRKAR2B, PRKAR1A
